Cfap53 (MGI:MGI:1921703)
GO-CAM causal activity model. Organism: Mus musculus.

Annotated activities:
- Cfap53 acts causally upstream of or within flagellated sperm motility (occurs in sperm; occurs in sperm flagellum) [mutant phenotype: PMID 33347437]
- Cfap53 acts causally upstream of or within protein localization to motile cilium (occurs in trachea epithelium; occurs in multiciliated epithelial cell; occurs in 9+2 motile cilium; input Dnah11; input Dnah5; input Dnah9) [mutant phenotype: PMID 33347437]
- Cfap53 acts causally upstream of or within cerebrospinal fluid circulation (occurs in 9+2 motile cilium; occurs in ependymal cell; occurs in brain ventricle) [mutant phenotype: PMID 33347437]
- Cfap53 acts causally upstream of or within protein localization to motile cilium (occurs in node; occurs in 9+0 motile cilium; input Dnah11; input Dnah5; input Odad4) [mutant phenotype: PMID 33347437]
- Cfap53 acts causally upstream of or within epithelial cilium movement involved in determination of left/right asymmetry (occurs in 9+0 motile cilium; occurs in node) [mutant phenotype: PMID 33347437]
- Cfap53 has no recorded molecular function [no data found: GO_REF:0000015]
Other statements:
- Cfap53 (located in 9+0 motile cilium (part of node)) [direct assay: PMID 33347437]
- Cfap53 (located in 9+2 motile cilium (part of brain ventricle; part of ependymal cell)) [direct assay: PMID 33347437]
- Cfap53 (located in 9+2 motile cilium (part of trachea epithelium; part of multiciliated epithelial cell)) [direct assay: PMID 33347437]
- Cfap53 (located in axoneme (part of 9+2 motile cilium; part of multiciliated epithelial cell; part of trachea epithelium)) [direct assay: PMID 33347437]
- Cfap53 (located in centriolar satellite (part of 9+2 motile cilium; part of multiciliated epithelial cell; part of trachea epithelium)) [direct assay: PMID 33347437]
- Cfap53 (located in centriolar satellite (part of node; part of 9+0 motile cilium)) [direct assay: PMID 33347437]
- Cfap53 (located in sperm flagellum (part of sperm)) [direct assay: PMID 33347437]